THIAMIN MONOPHOSPHATE KINASE (Thiamine-monophosphate kinase, thiL, UniProt P0AGG0)

Organism: Escherichia coli K-12
Cofactors: Magnesium
EC: 2.7.4.16

Reactions catalysed
Adenosine triphosphate + Thiamine monophosphate => Adenosine diphosphate + Thiamine pyrophosphate

Function
Involved in catalytic activity. ATP + thiamine phosphate = ADP + thiamine diphosphate.